Lesiczka2024 - Genome-scale Metabolic Model Midichloria mitochondrii (BioModels MODEL2404170001): Pentose and glucuronate interconversions
Organism: Candidatus Midichloria mitochondrii
4 reactions and 3 genes.
The model assigns no subsystems; reactions are grouped by the KEGG pathway of their KEGG reaction, so a group may be only a fragment of its pathway.

1. UTP-glucose-1-phosphate uridylyltransferase (irreversible) (GALUi), EC 2.7.7.64, 2.7.7.9
   D-Glucose 1-phosphate + H+ + UTP -> Diphosphate + UDPglucose  (cytosol)
   Genes: Ir9_Mm_00470

2. L-ribulokinase (L-ribulose) (RBK_L1), EC 2.7.1.16
   ATP + L-Ribulose -> ADP + H+ + L-Ribulose 5-phosphate  (cytosol)

3. L-ribulose-phosphate 4-epimerase (RBP4E), EC 5.1.3.4
   L-Ribulose 5-phosphate <-> D-Xylulose 5-phosphate  (cytosol)
   Genes: Ir9_Mm_00739

4. Ribulose 5-phosphate 3-epimerase (RPE), EC 5.1.3.1
   D-Ribulose 5-phosphate <-> D-Xylulose 5-phosphate  (cytosol)
   Genes: Ir9_Mm_01031

Genes: Ir9_Mm_00470, Ir9_Mm_00739, Ir9_Mm_01031